MNXR156468: Lipopolysaccharide with a short O-antigenconsisting of 15 repeat unitsgroup O:13 export

Reaction: Periplasmic lipopolysaccharide group O:13 with a short O antigen polysaccharide [side 1] = Periplasmic lipopolysaccharide group O:13 with a short O antigen polysaccharide [side 2]
Mass and charge balanced. Transport between compartments.

The same reaction in each source database:
- BiGG EX_LPS13_ST_e (Lipopolysaccharide with a short O-antigenconsisting of 15 repeat unitsgroup O:13 export): Periplasmic lipopolysaccharide group O:13 with a short O antigen polysaccharide [model boundary] = Periplasmic lipopolysaccharide group O:13 with a short O antigen polysaccharide [extracellular]
- BiGG LPS13TST (Lipopolysaccharide with a short O-antigen consisting of 15 repeat units group O:13 lpt translocase via ATP binding cassette): Periplasmic lipopolysaccharide group O:13 with a short O antigen polysaccharide [extracellular] = Periplasmic lipopolysaccharide group O:13 with a short O antigen polysaccharide [periplasm]
